ZFAT
Organism: Homo sapiens
Identifier: Q9P243
Protein name: Zinc finger protein ZFAT

Regulation collected from pathway and interaction resources:
HIF1A (Hypoxia-inducible factor 1-alpha) regulates transcription of ZFAT [PAZAR, ReMap, DoRothEA confidence B; PMID 21447827]

Intercellular roles and location: intracellular